A compound

## Properties
- Formula: C20H25ClO7
- Exact mass: 412.1289
- Mol weight: 412.86

## Classification
- Phytochemical compounds > Terpenoids > Sesquiterpenoids (C15) > Guaianolide

The compound described above: Eupachlorin
KEGG compound C09416

## Cross-references
- CAS: 20071-50-5
- PubChem: 11607
- KNApSAcK: C00003263
- NIKKAJI: J16.112H
